MNXR173309: alpha,alpha-Trehalose:orthophosphate beta-D-glucosyltransferase

Reaction: beta-D-glucose 1-phosphate (MNXM1106066) + beta-D-glucose (MNXM1364060) = alpha,alpha-trehalose (MNXM1364185) + phosphate (MNXM9)
Mass and charge balanced.
Compounds:
- beta-D-glucose 1-phosphate (MNXM1106066; chebi:57684), C6H11O9P, charge -2, SMILES O=P([O-])([O-])O[C@@H]1O[C@H](CO)[C@@H](O)[C@H](O)[C@H]1O
- beta-D-glucose (MNXM1364060; chebi:15903), C6H12O6, charge 0, SMILES OC[C@H]1O[C@@H](O)[C@H](O)[C@@H](O)[C@@H]1O
- alpha,alpha-trehalose (MNXM1364185; chebi:16551), C12H22O11, charge 0, SMILES OC[C@H]1O[C@H](O[C@H]2O[C@H](CO)[C@@H](O)[C@H](O)[C@H]2O)[C@H](O)[C@@H](O)[C@@H]1O
- phosphate (MNXM9; chebi:43474), HO4P, charge -2, SMILES [H]OP(=O)([O-])[O-]
EC numbers: 2.4.1.64 (alpha,alpha-trehalose phosphorylase)

The same reaction in each source database:
- ModelSEED rxn15359 (alpha,alpha-Trehalose:orthophosphate beta-D-glucosyltransferase; R02727; a,a-trehalose:phosphate beta-D-glucosyltransferase; alpha,alpha-trehalose phosphorylase; alpha,alpha-trehalose:phosphate beta-D-glucosyltransferase; trehalose phosphorylase): Phosphate + TRHL = beta-D-Glucose + beta-D-Glucose 1-phosphate
